Stress-related reduction in vaginal Lactobacillus dominance (dysbiosis) and dysregulated immune response
Psychosocial Stress, Cortisol Levels, and Maintenance of Vaginal Health. Emmanuel Amabebe, et al. Front Endocrinol (Lausanne). 2018;9:568. PMC6165882, F1

Stress-related reduction in vaginal Lactobacillus dominance (dysbiosis) and dysregulated immune response. Exposure to psychosocial stress induces the release of cortisol and norepinephrine via the hypothalamic-pituitary-adrenal and SAM axes respectively. Cortisol inhibits the estrogen-related vaginal epithelial maturation and glycogen accumulation. Levels of vaginal free glycogen and Lactobacilli are reduced leading to decreased lactic acid and hydrogen peroxide (H2O2) synthesis and pH. Consequently, a dysbiotic environment conducive for the proliferation of bacterial vaginosis-associated anaerobic bacteria such as Gardnerella, Prevotella, Mobiluncus, Atopobium, Megasphera, and sexually transmitted infections such Neisseria gonorrhea, Chlamydia trachomatis, human immunodeficiency virus is created. Cortisol also affects immune response by altering the nuclear factor-κB (NF-κB) signal transduction pathway, which regulates inflammatory gene expression. These effects are exacerbated by the concurrent release of norepinephrine, which binds to vaginal epithelial cells and potentiates the pro-inflammatory response via a reduction in the release of antimicrobial proteins including mucins, immunoglobulins (secretory Ig A and IgG), β-defensins, secretory leucocyte protease inhibitor (SLPI), and neutrophil gelatinase-associated lipocalin (NGAL). The overall effect is a dysbiotic vaginal ecosystem with a sub-optimal immune response, which encourages upper genital tract infection with deleterious gynecological and obstetric sequelae.

Candidate Homo sapiens genes, from OCR of the figure and alias matching: HM13, LCN2, SLPI, NFKB1, CRH, POMC
